MNXR198909: CHOLS LPAREN ex RPAREN

Reaction: Choline sulfate [side 1] = Choline sulfate [side 2]
Mass and charge balanced. Transport between compartments.

The same reaction in each source database:
- BiGG CHOLS_ex (CHOLS LPAREN ex RPAREN): Choline sulfate [periplasm] = Choline sulfate [extracellular]
- BiGG EX_chols_e (EX chols LPAREN e RPAREN): Choline sulfate [model boundary] = Choline sulfate [extracellular]
